ZACN: innate immunity interactions
Curated in InnateDB. Organism: Homo sapiens.

- ZACN interacts with FZD2 (physical association). anti bait coimmunoprecipitation, epithelial cell, embryonic kidney cell line, PMID 26186194
- ZACN interacts with GJA1 (physical association). anti bait coimmunoprecipitation, epithelial cell, embryonic kidney cell line, PMID 26186194
- ZACN interacts with GPAA1 (physical association). anti bait coimmunoprecipitation, epithelial cell, embryonic kidney cell line, PMID 26186194
- ZACN interacts with KIAA1467 (physical association). anti bait coimmunoprecipitation, epithelial cell, embryonic kidney cell line, PMID 26186194
- ZACN interacts with LRRC8C (physical association). anti bait coimmunoprecipitation, epithelial cell, embryonic kidney cell line, PMID 26186194
- ZACN interacts with MOSPD2 (physical association). anti bait coimmunoprecipitation, epithelial cell, embryonic kidney cell line, PMID 26186194
- ZACN interacts with QKI (physical association). anti bait coimmunoprecipitation, epithelial cell, embryonic kidney cell line, PMID 26186194
- ZACN interacts with SLC43A1 (physical association). anti bait coimmunoprecipitation, epithelial cell, embryonic kidney cell line, PMID 26186194
- ZACN interacts with SLC47A1 (physical association). anti bait coimmunoprecipitation, epithelial cell, embryonic kidney cell line, PMID 26186194
- ZACN interacts with SUN1 (physical association). anti bait coimmunoprecipitation, epithelial cell, embryonic kidney cell line, PMID 26186194
- ZACN interacts with TMEM214 (physical association). anti bait coimmunoprecipitation, epithelial cell, embryonic kidney cell line, PMID 26186194
- ZACN interacts with TMTC3 (physical association). anti bait coimmunoprecipitation, epithelial cell, embryonic kidney cell line, PMID 26186194
- ZACN interacts with TRPM7 (physical association). anti bait coimmunoprecipitation, epithelial cell, embryonic kidney cell line, PMID 26186194